Pathway figure: Hirsutine induces mPTP-dependent apoptosis through ROCK1/PTEN/PI3K/GSK3B pathway in human lung cancer cells
Paper: Hirsutine induces mPTP-dependent apoptosis through ROCK1/PTEN/PI3K/GSK3β pathway in human lung cancer cells. Rong Zhang, et al. Cell Death Dis. 2018 Jun;9(6):598. PMC5964100, F8

Caption: Hirsutine induces ROCK1 cleavage/activation, PTEN activation (phosphorylation), and PI3K/Akt inactivation (dephosphorylation), resulting in GSK3β dephosphorylation, leading to decreases in the binding of GSK3β and ANT1 and increases in the interaction of ANT1 to CypD, culminating in mPTP opening, caspase activation, and apoptosis
